Compound: (R)-Nicotine
KEGG compound C16386
Also called: D-Nicotine; 2'-beta-H-Nicotine

## Properties
Formula: C10H14N2
Exact mass: 162.1157
Mol weight: 162.23

## Reactions
(R)-Nicotine + Acceptor + H2O <=> (R)-6-Hydroxynicotine + Reduced acceptor (R07946, EC 1.5.99.4)

## Pathways
Nicotinate and nicotinamide metabolism (map00760)
Metabolic pathways (map01100)
Microbial metabolism in diverse environments (map01120)

## Modules
Nicotine degradation, pyridine pathway, nicotine => 2,6-dihydroxypyridine/succinate semialdehyde (M00810)

## Cross-references
CAS: 25162-00-9
PubChem: 96023223
ChEBI: 39162
NIKKAJI: J358.868H
